Ethylnitrosourea
Mesocricetus auratus, Comparative Toxicogenomics Database, MeSH D005038

Ethylnitrosourea results in increased mutagenesis of gene:
- HPRT1 (PMID 17066413)
